IMP biosynthesis via de novo pathway in Bacillus mycoides (strain KBAB4) (Bacillus weihenstephanensis)

Class: Purine metabolism

Sub-pathway: 5-amino-1-(5-phospho-D-ribosyl)imidazole from N(2)-formyl-N(1)-(5-phospho-D-ribosyl)glycinamide
Step 1 of 2: Phosphoribosylformylglycinamidine synthase subunit PurL, gene purL (BcerKBAB4_0275), UniProt A9VRF1, EC 6.3.5.3
  N(2)-formyl-N(1)-(5-phospho-beta-D-ribosyl)glycinamide + L-glutamine + ATP + H2O = 2-formamido-N(1)-(5-O-phospho-beta-D-ribosyl)acetamidine + L-glutamate + ADP + phosphate + H(+) [RHEA:17129]
  Location: Cytoplasm
  Function: Part of the phosphoribosylformylglycinamidine synthase complex involved in the purines biosynthetic pathway. Catalyzes the ATP-dependent conversion of formylglycinamide ribonucleotide (FGAR) and glutamine to yield formylglycinamidine ribonucleotide (FGAM) and glutamate. The FGAM synthase complex is composed of three subunits. PurQ produces an ammonia molecule by converting glutamine to glutamate. PurL transfers the ammonia molecule to FGAR to form FGAM in an ATP-dependent manner. PurS interacts with PurQ and PurL and is thought to assist in the transfer of the ammonia molecule from PurQ to PurL.
  Evidence for the pathway: by sequence model
Step 1 of 2: Phosphoribosylformylglycinamidine synthase subunit PurQ, gene purQ (BcerKBAB4_0274), UniProt A9VRF0, EC 6.3.5.3, 3.5.1.2
  N(2)-formyl-N(1)-(5-phospho-beta-D-ribosyl)glycinamide + L-glutamine + ATP + H2O = 2-formamido-N(1)-(5-O-phospho-beta-D-ribosyl)acetamidine + L-glutamate + ADP + phosphate + H(+) [RHEA:17129]
  L-glutamine + H2O = L-glutamate + NH4(+) [RHEA:15889]
  Location: Cytoplasm
  Evidence for the pathway: by sequence model
Step 2 of 2: Phosphoribosylformylglycinamidine cyclo-ligase, gene purM (BcerKBAB4_0277), UniProt A9VRF3, EC 6.3.3.1
  2-formamido-N(1)-(5-O-phospho-beta-D-ribosyl)acetamidine + ATP = 5-amino-1-(5-phospho-beta-D-ribosyl)imidazole + ADP + phosphate + H(+) [RHEA:23032]
  Location: Cytoplasm
  Evidence for the pathway: by sequence model

Sub-pathway: 5-amino-1-(5-phospho-D-ribosyl)imidazole-4-carboxamide from 5-amino-1-(5-phospho-D-ribosyl)imidazole-4-carboxylate
Step 1 of 2: Phosphoribosylaminoimidazole-succinocarboxamide synthase, gene purC (BcerKBAB4_0272), UniProt A9VRE8, EC 6.3.2.6
  5-amino-1-(5-phospho-D-ribosyl)imidazole-4-carboxylate + L-aspartate + ATP = (2S)-2-[5-amino-1-(5-phospho-beta-D-ribosyl)imidazole-4-carboxamido]succinate + ADP + phosphate + 2 H(+) [RHEA:22628]
  Evidence for the pathway: by sequence model

Sub-pathway: 5-formamido-1-(5-phospho-D-ribosyl)imidazole-4-carboxamide from 5-amino-1-(5-phospho-D-ribosyl)imidazole-4-carboxamide (10-formyl THF route)
Step 1 of 1: Bifunctional purine biosynthesis protein PurH, gene purH (BcerKBAB4_0279), UniProt A9VRF5, EC 2.1.2.3, 3.5.4.10
  (6R)-10-formyltetrahydrofolate + 5-amino-1-(5-phospho-beta-D-ribosyl)imidazole-4-carboxamide = 5-formamido-1-(5-phospho-D-ribosyl)imidazole-4-carboxamide + (6S)-5,6,7,8-tetrahydrofolate [RHEA:22192]
  IMP + H2O = 5-formamido-1-(5-phospho-D-ribosyl)imidazole-4-carboxamide [RHEA:18445]
  Evidence for the pathway: by sequence model

Sub-pathway: IMP from 5-formamido-1-(5-phospho-D-ribosyl)imidazole-4-carboxamide
Step 1 of 1: Bifunctional purine biosynthesis protein PurH, gene purH (BcerKBAB4_0279), UniProt A9VRF5, EC 2.1.2.3, 3.5.4.10
  (6R)-10-formyltetrahydrofolate + 5-amino-1-(5-phospho-beta-D-ribosyl)imidazole-4-carboxamide = 5-formamido-1-(5-phospho-D-ribosyl)imidazole-4-carboxamide + (6S)-5,6,7,8-tetrahydrofolate [RHEA:22192]
  IMP + H2O = 5-formamido-1-(5-phospho-D-ribosyl)imidazole-4-carboxamide [RHEA:18445]
  Evidence for the pathway: by sequence model
